Category: Clear-cell metastatic renal cell carcinoma
Organism: Homo sapiens
Source: DisGeNet, disease

Members (4):
1. DNMT1, DNMT3A, FLT4, VEGFA